Cell exposure to Ang II leads to ferritin degradation
JNK/p66Shc/ITCH Signaling Pathway Mediates Angiotensin II-induced Ferritin Degradation and Labile Iron Pool Increase. Andżelika Borkowska, et al. Nutrients. 2020 Mar;12(3):668. PMC7146217, F6

Cell exposure to Ang II leads to ferritin degradation. This process is an outcome of p66Shc protein and ubiquitin ligase ITCH activation, which depends on JNK. As a consequence of ferritin degradation, LIP and iron-dependent ROS formation both increase.

Candidate Homo sapiens genes, from OCR of the figure and alias matching: ITCH, MAPK8, MAPK9, MAPK10, SMG1, JUN
